A zinc-mediated shift in the Bax to Bcl-2 ratio promotes the translocation of cytochrome c from the mitochondria to the cytosol, which triggers the activation of caspase 9 and caspase 3, cleavage of nuclear PARP and, ultimately, apoptosis
Zinc and zinc transporters in prostate carcinogenesis. Vladimir Kolenko, et al. Nat Rev Urol. ;10(4):219-226. PMC3702371, F3

A zinc-mediated shift in the Bax to Bcl-2 ratio promotes the translocation of cytochrome c from the mitochondria to the cytosol, which triggers the activation of caspase 9 and caspase 3, cleavage of nuclear PARP and, ultimately, apoptosis. NF-κB activation is a major pathway contributing to prostate cancer development and progression. NF-κB regulates the susceptibility of malignant cells to apoptosis through transcriptional control of antiapoptotic genes, which act on different levels of the apoptotic pathway. The central mechanisms of IAP apoptotic suppression seem to be through direct caspase and pro-caspase inhibition. Abbreviations: IAP inhibitor of apoptosis protein; PARP, poly(ADP)-ribose polymerase.

Text mining of the figure suggests these Homo sapiens genes: APAF1, BCL2, NFKB1, BAX
